Target: PPP4R2
Organism: Homo sapiens
Identifier: Q9NY27
Protein name: Serine/threonine-protein phosphatase 4 regulatory subunit 2

Regulation collected from pathway and interaction resources:
AR (Androgen receptor) regulates transcription of PPP4R2 [HTRIdb; PMID 20610535]
E2F4 (Transcription factor E2F4) regulates transcription of PPP4R2 [HTRIdb; PMID 17531812]
FOXP3 (Forkhead box protein P3) regulates transcription of PPP4R2 [HTRIdb; PMID 20554955]
Binding partners, no direction known: PPP4C [HINT, HPRD, IntAct, SPIKE; PMID 10769191, 16085932, 17353931, 18614045, 18715871, 19156129, 26496610, 27880917, 28330616, 33961781, 12668731, 17145710]

Intercellular roles and location: intracellular